Dietary Sucrose (part 8 of 10)
Mus musculus, Comparative Toxicogenomics Database, MeSH D019422

- [lard co-treated with Cholesterol, Dietary co-treated with Dietary Sucrose co-treated with Fructose co-treated with Glucose] results in decreased expression of RPL19-PS3 mRNA (PMID 37567420)
- [lard co-treated with Cholesterol, Dietary co-treated with Dietary Sucrose co-treated with Fructose co-treated with Glucose] results in increased expression of RPL26-PS6 mRNA (PMID 37567420)
- [Dietary Fats co-treated with Dietary Sucrose co-treated with 9,10-Dimethyl-1,2-benzanthracene] results in decreased expression of RPL34 protein (PMID 39910959)
- [Dietary Fats co-treated with Dietary Sucrose co-treated with 9,10-Dimethyl-1,2-benzanthracene] results in increased expression of RPL36A-PS1 protein (PMID 39910959)
- [Dietary Fats co-treated with Dietary Sucrose co-treated with 9,10-Dimethyl-1,2-benzanthracene] results in decreased expression of RPL8 protein (PMID 39910959)
- [lard co-treated with Cholesterol, Dietary co-treated with Dietary Sucrose co-treated with Fructose co-treated with Glucose] results in decreased expression of RPL9-PS1 mRNA (PMID 37567420)
- [Dietary Fats co-treated with Dietary Sucrose] results in decreased expression of RPLP0 protein (PMID 39910959)
- [Dietary Fats co-treated with Dietary Sucrose] results in increased expression of RPLP1 protein (PMID 39910959)
- [lard co-treated with Cholesterol, Dietary co-treated with Dietary Sucrose co-treated with Fructose co-treated with Glucose co-treated with Glyphosate] results in decreased expression of RPS11-PS2 mRNA (PMID 37567420)
- [lard co-treated with Cholesterol, Dietary co-treated with Dietary Sucrose co-treated with Fructose co-treated with Glucose] results in decreased expression of RPS15A-PS4 mRNA (PMID 37567420)
- [lard co-treated with Cholesterol, Dietary co-treated with Dietary Sucrose co-treated with Fructose co-treated with Glucose] results in increased expression of RPS27A-PS1 mRNA (PMID 37567420)
- [lard co-treated with Cholesterol, Dietary co-treated with Dietary Sucrose co-treated with Fructose co-treated with Glucose co-treated with 2,4-Dichlorophenoxyacetic Acid] results in decreased expression of RPTN mRNA (PMID 37567420)
- [lard co-treated with Cholesterol, Dietary co-treated with Dietary Sucrose co-treated with Fructose co-treated with Glucose] results in increased expression of RTN4RL2 mRNA (PMID 37567420)
- [lard co-treated with Cholesterol, Dietary co-treated with Dietary Sucrose co-treated with Fructose co-treated with Glucose co-treated with Glyphosate] results in increased expression of RTP4 mRNA (PMID 37567420)
- [lard co-treated with Cholesterol, Dietary co-treated with Dietary Sucrose co-treated with Fructose co-treated with Glucose] results in increased expression of RUBCNL mRNA (PMID 37567420)
- [lard co-treated with Cholesterol, Dietary co-treated with Dietary Sucrose co-treated with Fructose co-treated with Glucose co-treated with Glyphosate] results in increased expression of RUNX3 mRNA (PMID 37567420)
- [Dietary Fats co-treated with Dietary Sucrose co-treated with 9,10-Dimethyl-1,2-benzanthracene] results in decreased expression of S100A11 protein (PMID 39910959)
- [lard co-treated with Cholesterol, Dietary co-treated with Dietary Sucrose co-treated with Fructose co-treated with Glucose co-treated with Herbicides] results in decreased expression of S100A14 mRNA (PMID 37567420)
- [lard co-treated with Cholesterol, Dietary co-treated with Dietary Sucrose co-treated with Fructose co-treated with Glucose] results in increased expression of S100A14 mRNA (PMID 37567420)
- [Dietary Fats co-treated with Dietary Sucrose co-treated with 9,10-Dimethyl-1,2-benzanthracene] results in decreased expression of S100A6 protein (PMID 39910959)
- [Dietary Fats co-treated with Dietary Sucrose co-treated with 9,10-Dimethyl-1,2-benzanthracene] results in increased expression of S100A9 protein (PMID 39910959)
- [lard co-treated with Cholesterol, Dietary co-treated with Dietary Sucrose co-treated with Fructose co-treated with Glucose] results in increased expression of S100B mRNA (PMID 37567420)
- [lard co-treated with Cholesterol, Dietary co-treated with Dietary Sucrose co-treated with Fructose co-treated with Glucose] results in increased expression of SAA4 mRNA (PMID 37567420)
- [Dietary Fats co-treated with Dietary Sucrose] results in increased expression of SAE1 protein (PMID 39910959)
- [lard co-treated with Cholesterol, Dietary co-treated with Dietary Sucrose co-treated with Fructose co-treated with Glucose] results in increased expression of SAMD15 mRNA (PMID 37567420)
- [lard co-treated with Cholesterol, Dietary co-treated with Dietary Sucrose co-treated with Fructose co-treated with Glucose co-treated with Glyphosate] results in increased expression of SASH3 mRNA (PMID 37567420)
- [lard co-treated with Cholesterol, Dietary co-treated with Dietary Sucrose co-treated with Fructose co-treated with Glucose co-treated with 2,4-Dichlorophenoxyacetic Acid] results in decreased expression of SBSN mRNA (PMID 37567420)
- [Dietary Fats co-treated with Dietary Sucrose] results in decreased expression of SC5D mRNA (PMID 28433925)
- [lard co-treated with Cholesterol, Dietary co-treated with Dietary Sucrose co-treated with Fructose co-treated with Glucose co-treated with Glyphosate] results in decreased expression of SCAMP4 mRNA (PMID 37567420)
- [Dietary Fats co-treated with Dietary Sucrose] results in decreased expression of SCAP mRNA (PMID 28433925)
- [lard co-treated with Cholesterol, Dietary co-treated with Dietary Sucrose co-treated with Fructose co-treated with Glucose co-treated with 2,4-Dichlorophenoxyacetic Acid] results in increased expression of SCARNA17 mRNA (PMID 37567420)
- [Dietary Fats co-treated with Dietary Sucrose] results in increased expression of SCD1 mRNA (PMID 30722647)
- [Dietary Sucrose co-treated with Dietary Fats co-treated with bisphenol A co-treated with Diethylhexyl Phthalate co-treated with Tetrachlorodibenzodioxin co-treated with 2,4,5,2',4',5'-hexachlorobiphenyl] results in increased expression of SCD1 mRNA (PMID 30722647)
- [lard co-treated with Cholesterol, Dietary co-treated with Dietary Sucrose co-treated with Fructose co-treated with Glucose co-treated with Glyphosate] results in increased expression of SCGB2B25-PS mRNA (PMID 37567420)
- [lard co-treated with Cholesterol, Dietary co-treated with Dietary Sucrose co-treated with Fructose co-treated with Glucose] results in decreased expression of SCN4A mRNA (PMID 37567420)
- [Dietary Fats co-treated with Dietary Sucrose] results in increased expression of SCP2 mRNA (PMID 28433925)
- [Dietary Fats co-treated with Dietary Sucrose] results in increased expression of SCYL1 protein (PMID 39910959)
- [Dietary Fats co-treated with Dietary Sucrose] results in decreased expression of SDF4 protein (PMID 39910959)
- [Dietary Fats co-treated with Dietary Sucrose] results in increased expression of SDHB protein (PMID 39910959)
- [lard co-treated with Cholesterol, Dietary co-treated with Dietary Sucrose co-treated with Fructose co-treated with Glucose] results in decreased expression of SEC14L3 mRNA (PMID 37567420)
- [lard co-treated with Cholesterol, Dietary co-treated with Dietary Sucrose co-treated with Fructose co-treated with Glucose] results in decreased expression of SEC14L4 mRNA (PMID 37567420)
- [lard co-treated with Cholesterol, Dietary co-treated with Dietary Sucrose co-treated with Fructose co-treated with Glucose] results in increased expression of SERPINA1A mRNA (PMID 37567420)
- [lard co-treated with Cholesterol, Dietary co-treated with Dietary Sucrose co-treated with Fructose co-treated with Glucose co-treated with Glyphosate] results in increased expression of SERPINA3F mRNA (PMID 37567420)
- [lard co-treated with Cholesterol, Dietary co-treated with Dietary Sucrose co-treated with Fructose co-treated with Glucose] results in increased expression of SERPINA3N mRNA (PMID 37567420)
- [Dietary Fats co-treated with Dietary Sucrose] results in decreased expression of SERPINA6 protein (PMID 39910959)
- [lard co-treated with Cholesterol, Dietary co-treated with Dietary Sucrose co-treated with Fructose co-treated with Glucose co-treated with Herbicides] results in decreased expression of SERPINC1 mRNA (PMID 37567420)
- [lard co-treated with Cholesterol, Dietary co-treated with Dietary Sucrose co-treated with Fructose co-treated with Glucose] results in increased expression of SERPINC1 mRNA (PMID 37567420)
- [lard co-treated with Cholesterol, Dietary co-treated with Dietary Sucrose co-treated with Fructose co-treated with Glucose] results in increased expression of SERPINF1 mRNA (PMID 37567420)
- [lard co-treated with Cholesterol, Dietary co-treated with Dietary Sucrose co-treated with Fructose co-treated with Glucose] results in increased expression of SFRP2 mRNA (PMID 37567420)
- [lard co-treated with Cholesterol, Dietary co-treated with Dietary Sucrose co-treated with Fructose co-treated with Glucose co-treated with Herbicides] results in increased expression of SHC3 mRNA (PMID 37567420)
- [lard co-treated with Cholesterol, Dietary co-treated with Dietary Sucrose co-treated with Fructose co-treated with Glucose] results in decreased expression of SHC3 mRNA (PMID 37567420)
- [lard co-treated with Cholesterol, Dietary co-treated with Dietary Sucrose co-treated with Fructose co-treated with Glucose] results in increased expression of SHCBP1L mRNA (PMID 37567420)
- [lard co-treated with Cholesterol, Dietary co-treated with Dietary Sucrose co-treated with Fructose co-treated with Glucose] results in increased expression of SHISAL1 mRNA (PMID 37567420)
- [lard co-treated with Cholesterol, Dietary co-treated with Dietary Sucrose co-treated with Fructose co-treated with Glucose] results in increased expression of SIGLEC1 mRNA (PMID 37567420)
- [Dietary Fats co-treated with Dietary Sucrose] results in decreased expression of SIGMAR1 mRNA (PMID 28433925)
- [lard co-treated with Cholesterol, Dietary co-treated with Dietary Sucrose co-treated with Fructose co-treated with Glucose co-treated with 2,4-Dichlorophenoxyacetic Acid] results in decreased expression of SIK1 mRNA (PMID 37567420)
- [Dietary Sucrose co-treated with Dietary Fats] results in increased oxidation of and results in decreased activity of SIRT1 protein (PMID 24451382)
- [lard co-treated with Cholesterol, Dietary co-treated with Dietary Sucrose co-treated with Fructose co-treated with Glucose] results in decreased expression of SIT1 mRNA (PMID 37567420)
- [lard co-treated with Cholesterol, Dietary co-treated with Dietary Sucrose co-treated with Fructose co-treated with Glucose] results in decreased expression of SLAMF1 mRNA (PMID 37567420)
- [lard co-treated with Cholesterol, Dietary co-treated with Dietary Sucrose co-treated with Fructose co-treated with Glucose co-treated with Glyphosate] results in increased expression of SLAMF8 mRNA (PMID 37567420)
- [lard co-treated with Cholesterol, Dietary co-treated with Dietary Sucrose co-treated with Fructose co-treated with Glucose] results in increased expression of SLC16A14 mRNA (PMID 37567420)
- [lard co-treated with Cholesterol, Dietary co-treated with Dietary Sucrose co-treated with Fructose co-treated with Glucose] results in decreased expression of SLC17A2 mRNA (PMID 37567420)
- [lard co-treated with Cholesterol, Dietary co-treated with Dietary Sucrose co-treated with Fructose co-treated with Glucose co-treated with Herbicides] results in increased expression of SLC17A8 mRNA (PMID 37567420)
- [lard co-treated with Cholesterol, Dietary co-treated with Dietary Sucrose co-treated with Fructose co-treated with Glucose] results in decreased expression of SLC17A8 mRNA (PMID 37567420)
- [lard co-treated with Cholesterol, Dietary co-treated with Dietary Sucrose co-treated with Fructose co-treated with Glucose] results in decreased expression of SLC22A19 mRNA (PMID 37567420)
- [lard co-treated with Cholesterol, Dietary co-treated with Dietary Sucrose co-treated with Fructose co-treated with Glucose] results in decreased expression of SLC22A26 mRNA (PMID 37567420)
- [lard co-treated with Cholesterol, Dietary co-treated with Dietary Sucrose co-treated with Fructose co-treated with Glucose co-treated with 2,4-Dichlorophenoxyacetic Acid] results in decreased expression of SLC22A3 mRNA (PMID 37567420)
- [lard co-treated with Cholesterol, Dietary co-treated with Dietary Sucrose co-treated with Fructose co-treated with Glucose] results in decreased expression of SLC22A7 mRNA (PMID 37567420)
- [lard co-treated with Cholesterol, Dietary co-treated with Dietary Sucrose co-treated with Fructose co-treated with Glucose co-treated with 2,4-Dichlorophenoxyacetic Acid] results in decreased expression of SLC26A3 mRNA (PMID 37567420)
- [lard co-treated with Cholesterol, Dietary co-treated with Dietary Sucrose co-treated with Fructose co-treated with Glucose] results in increased expression of SLC26A6 mRNA (PMID 37567420)
- [Dietary Sucrose co-treated with Dietary Fats co-treated with bisphenol A co-treated with Diethylhexyl Phthalate co-treated with Tetrachlorodibenzodioxin co-treated with 2,4,5,2',4',5'-hexachlorobiphenyl] results in decreased expression of SLC27A4 mRNA (PMID 30722647)
- [Dietary Fats co-treated with Dietary Sucrose] results in decreased expression of SLC2A2 protein (PMID 19214135)
- [lard co-treated with Cholesterol, Dietary co-treated with Dietary Sucrose co-treated with Fructose co-treated with Glucose co-treated with Glyphosate] results in decreased expression of SLC38A11 mRNA (PMID 37567420)
- [lard co-treated with Cholesterol, Dietary co-treated with Dietary Sucrose co-treated with Fructose co-treated with Glucose] results in decreased expression of SLC38A4 mRNA (PMID 37567420)
- [Dietary Fats co-treated with Dietary Sucrose] results in increased expression of SLC47A1 mRNA (PMID 28433925)
- [lard co-treated with Cholesterol, Dietary co-treated with Dietary Sucrose co-treated with Fructose co-treated with Glucose] results in decreased expression of SLC47A2 mRNA (PMID 37567420)
- [lard co-treated with Cholesterol, Dietary co-treated with Dietary Sucrose co-treated with Fructose co-treated with Glucose] results in increased expression of SLC5A10 mRNA (PMID 37567420)
- [lard co-treated with Cholesterol, Dietary co-treated with Dietary Sucrose co-treated with Fructose co-treated with Glucose] results in decreased expression of SLC5A4A mRNA (PMID 37567420)
- [lard co-treated with Cholesterol, Dietary co-treated with Dietary Sucrose co-treated with Fructose co-treated with Glucose] results in increased expression of SLC5A7 mRNA (PMID 37567420)
- [lard co-treated with Cholesterol, Dietary co-treated with Dietary Sucrose co-treated with Fructose co-treated with Glucose] results in increased expression of SLC6A7 mRNA (PMID 37567420)
- [lard co-treated with Cholesterol, Dietary co-treated with Dietary Sucrose co-treated with Fructose co-treated with Glucose] results in increased expression of SLC7A10 mRNA (PMID 37567420)
- [lard co-treated with Cholesterol, Dietary co-treated with Dietary Sucrose co-treated with Fructose co-treated with Glucose] results in increased expression of SLC7A12 mRNA (PMID 37567420)
- [lard co-treated with Cholesterol, Dietary co-treated with Dietary Sucrose co-treated with Fructose co-treated with Glucose] results in decreased expression of SLCO1A1 mRNA (PMID 37567420)
- [Dietary Fats co-treated with Dietary Sucrose] results in increased expression of SLCO1B2 mRNA (PMID 28433925)
- [lard co-treated with Cholesterol, Dietary co-treated with Dietary Sucrose co-treated with Fructose co-treated with Glucose co-treated with Glyphosate] results in increased expression of SLFN9 mRNA (PMID 37567420)
- [lard co-treated with Cholesterol, Dietary co-treated with Dietary Sucrose co-treated with Fructose co-treated with Glucose] results in decreased expression of SLFNL1 mRNA (PMID 37567420)
- [lard co-treated with Cholesterol, Dietary co-treated with Dietary Sucrose co-treated with Fructose co-treated with Glucose] results in decreased expression of SLITRK6 mRNA (PMID 37567420)
- [Dietary Fats co-treated with Dietary Sucrose] results in decreased expression of SLMAP protein (PMID 39910959)
- [lard co-treated with Cholesterol, Dietary co-treated with Dietary Sucrose co-treated with Fructose co-treated with Glucose co-treated with 2,4-Dichlorophenoxyacetic Acid] results in increased expression of SMGC mRNA (PMID 37567420)
- [lard co-treated with Cholesterol, Dietary co-treated with Dietary Sucrose co-treated with Fructose co-treated with Glucose] results in decreased expression of SMGC mRNA (PMID 37567420)
- [lard co-treated with Cholesterol, Dietary co-treated with Dietary Sucrose co-treated with Fructose co-treated with Glucose] results in decreased expression of SNAI3 mRNA (PMID 37567420)
- [lard co-treated with Cholesterol, Dietary co-treated with Dietary Sucrose co-treated with Fructose co-treated with Glucose] results in increased expression of SNHG7OS mRNA (PMID 37567420)
- [lard co-treated with Cholesterol, Dietary co-treated with Dietary Sucrose co-treated with Fructose co-treated with Glucose co-treated with Herbicides] results in increased expression of SNORD49A mRNA (PMID 37567420)
- [Dietary Fats co-treated with Dietary Sucrose] results in decreased expression of SOAT2 mRNA (PMID 28433925)
- [lard co-treated with Cholesterol, Dietary co-treated with Dietary Sucrose co-treated with Fructose co-treated with Glucose] results in decreased expression of SOCS2 mRNA (PMID 37567420)
- [Dietary Fats co-treated with Cholesterol, Dietary co-treated with Dietary Sucrose co-treated with Fructose co-treated with Ethanol] results in decreased expression of SOD1 protein (PMID 37271273)
- [Dietary Fats co-treated with Dietary Sucrose] results in decreased expression of SOD2 protein (PMID 39910959)
- [lard co-treated with Cholesterol, Dietary co-treated with Dietary Sucrose co-treated with Fructose co-treated with Glucose co-treated with Herbicides] results in increased expression of SORCS1 mRNA (PMID 37567420)
- [lard co-treated with Cholesterol, Dietary co-treated with Dietary Sucrose co-treated with Fructose co-treated with Glucose] results in decreased expression of SORCS1 mRNA (PMID 37567420)
- [lard co-treated with Cholesterol, Dietary co-treated with Dietary Sucrose co-treated with Fructose co-treated with Glucose] results in decreased expression of SOX2OT mRNA (PMID 37567420)
- [lard co-treated with Cholesterol, Dietary co-treated with Dietary Sucrose co-treated with Fructose co-treated with Glucose] results in increased expression of SOX9 mRNA (PMID 37567420)
- [lard co-treated with Cholesterol, Dietary co-treated with Dietary Sucrose co-treated with Fructose co-treated with Glucose co-treated with Herbicides] results in decreased expression of SP7 mRNA (PMID 37567420)
- [lard co-treated with Cholesterol, Dietary co-treated with Dietary Sucrose co-treated with Fructose co-treated with Glucose co-treated with Glyphosate] results in decreased expression of SPACA9 mRNA (PMID 37567420)
- [lard co-treated with Cholesterol, Dietary co-treated with Dietary Sucrose co-treated with Fructose co-treated with Glucose co-treated with Herbicides] results in decreased expression of SPATA20 mRNA (PMID 37567420)
- [lard co-treated with Cholesterol, Dietary co-treated with Dietary Sucrose co-treated with Fructose co-treated with Glucose] results in increased expression of SPATA20 mRNA (PMID 37567420)
- [lard co-treated with Cholesterol, Dietary co-treated with Dietary Sucrose co-treated with Fructose co-treated with Glucose] results in increased expression of SPIB mRNA (PMID 37567420)
- [lard co-treated with Cholesterol, Dietary co-treated with Dietary Sucrose co-treated with Fructose co-treated with Glucose co-treated with Herbicides] results in increased expression of SPMIP7 mRNA (PMID 37567420)
- [lard co-treated with Cholesterol, Dietary co-treated with Dietary Sucrose co-treated with Fructose co-treated with Glucose co-treated with 2,4-Dichlorophenoxyacetic Acid] results in decreased expression of SPP1 mRNA (PMID 37567420)
- [lard co-treated with Cholesterol, Dietary co-treated with Dietary Sucrose co-treated with Fructose co-treated with Glucose] results in increased expression of SPP1 mRNA (PMID 37567420)
- [lard co-treated with Cholesterol, Dietary co-treated with Dietary Sucrose co-treated with Fructose co-treated with Glucose] results in increased expression of SPRR2A3 mRNA (PMID 37567420)
- [lard co-treated with Cholesterol, Dietary co-treated with Dietary Sucrose co-treated with Fructose co-treated with Glucose co-treated with 2,4-Dichlorophenoxyacetic Acid] results in increased expression of SPTA1 mRNA (PMID 37567420)
- [lard co-treated with Cholesterol, Dietary co-treated with Dietary Sucrose co-treated with Fructose co-treated with Glucose co-treated with Glyphosate] results in decreased expression of SPTLC3 mRNA (PMID 37567420)
- [Dietary Fats co-treated with Dietary Sucrose] results in decreased expression of SQLE mRNA (PMID 28433925)
- Anticholesteremic Agents inhibits the reaction [[Dietary Fats co-treated with Dietary Sucrose] results in decreased expression of SQSTM1 mRNA] (PMID 28275691)
- [Dietary Fats co-treated with Dietary Sucrose] results in decreased expression of SQSTM1 mRNA (PMID 28275691)
- [Dietary Fats co-treated with Dietary Sucrose] results in increased expression of SQSTM1 protein (PMID 28275691)
- [Dietary Fats co-treated with Cholesterol, Dietary co-treated with Dietary Sucrose co-treated with Fructose co-treated with Ethanol] results in increased expression of SREBF1 protein (PMID 37271273)
- [Dietary Fats co-treated with Dietary Sucrose] results in increased expression of SREBF1 mRNA (PMID 21462320, 28275691, 30722647)
- [Dietary Sucrose co-treated with Dietary Fats co-treated with bisphenol A co-treated with Diethylhexyl Phthalate co-treated with Tetrachlorodibenzodioxin co-treated with 2,4,5,2',4',5'-hexachlorobiphenyl] results in increased expression of SREBF1 mRNA (PMID 30722647)
- N-(oxo-5,6-dihydrophenanthridin-2-yl)-N,N-dimethylacetamide hydrochloride inhibits the reaction [[Dietary Fats co-treated with Dietary Sucrose] results in increased expression of SREBF1 mRNA] (PMID 31273855)
- puerarin inhibits the reaction [[Dietary Fats co-treated with Dietary Sucrose] results in increased expression of SREBF1 mRNA] (PMID 31273855)
- Quercetin inhibits the reaction [[Dietary Fats co-treated with Dietary Sucrose] results in increased expression of SREBF1 mRNA] (PMID 21462320)
- Anticholesteremic Agents inhibits the reaction [[Dietary Fats co-treated with Dietary Sucrose] results in decreased expression of SREBF2 mRNA] (PMID 28275691)
- [Dietary Fats co-treated with Dietary Sucrose] results in decreased expression of SREBF2 mRNA (PMID 28275691, 28433925)
- [lard co-treated with Cholesterol, Dietary co-treated with Dietary Sucrose co-treated with Fructose co-treated with Glucose] results in increased expression of STAC2 mRNA (PMID 37567420)
- [Dietary Fats co-treated with Dietary Sucrose] results in decreased expression of STARD4 mRNA (PMID 28433925)
- [lard co-treated with Cholesterol, Dietary co-treated with Dietary Sucrose co-treated with Fructose co-treated with Glucose co-treated with Glyphosate] results in increased expression of STAT1 mRNA (PMID 37567420)
- [lard co-treated with Cholesterol, Dietary co-treated with Dietary Sucrose co-treated with Fructose co-treated with Glucose] results in decreased expression of STMND1 mRNA (PMID 37567420)
- [lard co-treated with Cholesterol, Dietary co-treated with Dietary Sucrose co-treated with Fructose co-treated with Glucose] results in increased expression of STRA6 mRNA (PMID 37567420)
- [lard co-treated with Cholesterol, Dietary co-treated with Dietary Sucrose co-treated with Fructose co-treated with Glucose co-treated with Herbicides] results in increased expression of STUM mRNA (PMID 37567420)
- [lard co-treated with Cholesterol, Dietary co-treated with Dietary Sucrose co-treated with Fructose co-treated with Glucose co-treated with 2,4-Dichlorophenoxyacetic Acid] results in increased expression of STX19 mRNA (PMID 37567420)
- [Dietary Fats co-treated with Dietary Sucrose] results in increased expression of SUCLG2 protein (PMID 39910959)
- [Dietary Fats co-treated with Dietary Sucrose] results in increased expression of SULT1C2 mRNA (PMID 28433925)
- [Dietary Fats co-treated with Dietary Sucrose] results in increased expression of SULT2A3 mRNA (PMID 28433925)
- [Dietary Fats co-treated with Dietary Sucrose] results in decreased expression of SULT2A7 mRNA (PMID 28433925)
- [Dietary Fats co-treated with Dietary Sucrose] results in decreased expression of SULT3A1 mRNA (PMID 28433925)
- [lard co-treated with Cholesterol, Dietary co-treated with Dietary Sucrose co-treated with Fructose co-treated with Glucose] results in increased expression of SULT4A1 mRNA (PMID 37567420)
- [Dietary Fats co-treated with Dietary Sucrose] results in decreased expression of SULT5A1 mRNA (PMID 28433925)
- [Dietary Fats co-treated with Dietary Sucrose] results in increased expression of SUOX mRNA (PMID 28433925)
- [Dietary Fats co-treated with Dietary Sucrose] results in increased expression of SYNCRIP protein (PMID 39910959)
- [lard co-treated with Cholesterol, Dietary co-treated with Dietary Sucrose co-treated with Fructose co-treated with Glucose co-treated with Herbicides] results in decreased expression of SYNDIG1 mRNA (PMID 37567420)
- [lard co-treated with Cholesterol, Dietary co-treated with Dietary Sucrose co-treated with Fructose co-treated with Glucose co-treated with Glyphosate] results in increased expression of TAP1 mRNA (PMID 37567420)
- [Dietary Fats co-treated with Dietary Sucrose] results in increased expression of TARDBP protein (PMID 39910959)
- [lard co-treated with Cholesterol, Dietary co-treated with Dietary Sucrose co-treated with Fructose co-treated with Glucose co-treated with 2,4-Dichlorophenoxyacetic Acid] results in decreased expression of TBX15 mRNA (PMID 37567420)
- [lard co-treated with Cholesterol, Dietary co-treated with Dietary Sucrose co-treated with Fructose co-treated with Glucose co-treated with Glyphosate] results in increased expression of TBX4 mRNA (PMID 37567420)
- [lard co-treated with Cholesterol, Dietary co-treated with Dietary Sucrose co-treated with Fructose co-treated with Glucose] results in decreased expression of TC2N mRNA (PMID 37567420)
- [Dietary Fats co-treated with Dietary Sucrose co-treated with 9,10-Dimethyl-1,2-benzanthracene] results in decreased expression of TCEAL3 protein (PMID 39910959)
- [lard co-treated with Cholesterol, Dietary co-treated with Dietary Sucrose co-treated with Fructose co-treated with Glucose co-treated with 2,4-Dichlorophenoxyacetic Acid] results in decreased expression of TDRD9 mRNA (PMID 37567420)
- [Dietary Fats co-treated with Dietary Sucrose] results in decreased expression of TECR mRNA (PMID 28433925)
- [lard co-treated with Cholesterol, Dietary co-treated with Dietary Sucrose co-treated with Fructose co-treated with Glucose co-treated with Glyphosate] results in increased expression of TESPA1 mRNA (PMID 37567420)
- [lard co-treated with Cholesterol, Dietary co-treated with Dietary Sucrose co-treated with Fructose co-treated with Glucose co-treated with Herbicides] results in increased expression of TEX51 mRNA (PMID 37567420)
- [Dietary Fats co-treated with Cholesterol, Dietary co-treated with Dietary Sucrose co-treated with Fructose co-treated with Ethanol] results in increased expression of TGFB1 protein (PMID 37271273)
- [Dietary Fats co-treated with Cholesterol, Dietary co-treated with Dietary Sucrose co-treated with Fructose] results in increased expression of TGFB1 protein (PMID 37271273)
